diphthamide biosynthesis II (eukaryotes) (MetaCyc pathway)

5 reactions in ModelSEED biochemistry, ordered through shared intermediates.

1. S-Adenosyl-L-methionine + eEF-2-Histidines <=> 2 H+ + 5-Methylthioadenosine + 2-(3-Carboxy-3-aminopropyl)-L-histidine
  RXN-11371.c, rxn21736; EC 2.5.1.108
2. 4 S-Adenosyl-L-methionine + 2-(3-Carboxy-3-aminopropyl)-L-histidine <=> 4 S-Adenosyl-homocysteine + 2 H+ + Diphthine-methyl-ester-EF2
  unnamed reaction, rxn46358; EC 2.1.1.314
3. H2O + Diphthine-methyl-ester-EF2 <=> H+ + Methanol + DIPHTINE
  unnamed reaction, rxn44006; EC 3.1.1.97
4. ATP + NH3 + DIPHTINE <=> ADP + Phosphate + H+ + DIPHTHAMIDE
  diphthamide synthetase, rxn19570; EC 6.3.1.14
5. ATP + NH3 + DIPHTINE <=> PPi + AMP + H+ + DIPHTHAMIDE
  unnamed reaction, rxn45614; EC 6.3.1.14

Classes: Modification of Amino Acid Within Proteins; Amino Acid Biosynthesis